Naltrexone Action Pathway
Source: PathBank, through Pathway Commons. Organism: Homo sapiens.
Genes (36): ABCC8, ALG10B, ATP1A1, ATP1A2, ATP1A3, ATP1A4, ATP1B1, ATP1B2, ATP1B3, CACNA1A, CACNA1C, CACNA1G, CACNA1H, CACNA2D2, CACNB1, CHRNA4, CHRNB2, FXYD2, GRIN1, GRIN2A, GRIN3A, KCND2, KCNE2, KCNH2, KCNIP2, KCNQ2, KCNQ3, KCNQ4, KCNQ5, ORAI1, SCN10A, SCN1B, SCN5A, SNTA1, SNTB1, SNTB2
Small molecules (3): calcium(2+); potassium(1+); sodium(1+)
These relations were computed from reaction records, so a cited paper may support only one of the underlying steps.

Network:
- Each of ABCC8, KCND2, KCNE2, KCNH2, KCNIP2 catalyses a step that precedes the step catalysed by ATP1A1, ATP1A2, ATP1A3, ATP1A4, ATP1B1, ATP1B2, ATP1B3, FXYD2 [PMID 2430951, 2477373, 2559024, 2838329, 8798450, 8918259 and 64 more].
- ALG10B catalyses a step that precedes the step catalysed by ATP1A1, ATP1A2, ATP1A3, ATP1A4, ATP1B1, ATP1B2, ATP1B3, FXYD2.
- Each of ATP1A1, ATP1A2, ATP1A3, ATP1A4, ATP1B1, ATP1B2, ATP1B3, FXYD2 catalyses a step that precedes the step catalysed by CHRNA4, CHRNB2, SCN10A, SCN1B, SCN5A [PMID 1309946, 1325650, 2430951, 2477373, 2559024, 2838329 and 51 more]; SNTA1, SNTB1, SNTB2.
- Each of CHRNA4, CHRNB2 catalyses a step that precedes the step catalysed by ATP1A1, ATP1A2, ATP1A3, ATP1A4, ATP1B1, ATP1B2, ATP1B3, FXYD2 [PMID 1309946, 1325650, 2430951, 2477373, 2559024, 2838329 and 51 more].
- Each of ABCC8, KCND2, KCNE2, KCNH2, KCNIP2 controls transport of the chemical potassium(1+) [PMID 9023774, 9230439, 9452476, 9831708, 10025409, 10219239 and 51 more].
- ALG10B controls transport of the chemical potassium(1+).
- Each of CACNA1A, CACNB1, GRIN1, GRIN2A, ORAI1 controls transport of the chemical calcium(2+) [PMID 1309948, 2457808, 2844759, 5961668, 6218823, 8107964 and 49 more].
- Each of CACNA1C, CACNA2D2 controls transport of the chemical calcium(2+) [PMID 1309948, 2457808, 2844759, 5961668, 6218823, 7641683 and 63 more].
- Each of CACNA1G, CACNA1H, GRIN3A, KCNQ2, KCNQ3, KCNQ4, KCNQ5 controls transport of the chemical calcium(2+).
- Each of CHRNA4, CHRNB2 controls transport of the chemical sodium(1+) [PMID 1309946, 1325650, 7720699, 8626462, 8987816, 9037075 and 38 more]; potassium(1+); calcium(2+) [PMID 1309948, 2457808, 2844759, 5961668, 6218823, 8107964 and 49 more].
- Each of SCN10A, SCN1B, SCN5A controls transport of the chemical sodium(1+) [PMID 1309946, 1325650, 7720699, 8626462, 8987816, 9037075 and 38 more].
- Each of SNTA1, SNTB1, SNTB2 controls transport of the chemical sodium(1+).
- Found in complexes with one another: ATP1A1, ATP1A2, ATP1A3, ATP1A4, ATP1B1, ATP1B2, ATP1B3, FXYD2 [PMID 14681455, 18075585, 19542013, 21228272, 25772291, 35803952 and 1 more].
- Found in complexes with one another: CACNA1A, CACNA2D2, CACNB1.
- Found in complexes with one another: GRIN1, GRIN2A, GRIN3A [PMID 14681455, 18184566, 19793963, 22246434, 24386575, 25556790 and 1 more].
- Found in complexes with one another: CHRNA4, CHRNB2 [PMID 12202488].
- Found in complexes with one another: KCND2, KCNIP2 [PMID 11747815, 14681455].
- Found in complexes with one another: SCN10A, SCN1B.